A human disease entry

[Genes]
  PSMC3 (proteasome 26S subunit, ATPase 3)

[Pathways]
  Proteasome (hsa03050)

The disease described above: Deafness, cataract, impaired intellectual development, and polyneuropathy
KEGG disease H02634
Category: Nervous system disease

Deafness, cataract, impaired intellectual development, and polyneuropathy (DCIDP) is a novel autosomal recessive syndrome with varying degrees of neurosensorial dysfunctions. DCIDP is caused by mutations in PSMC3 gene, encoding the proteasome ATPase subunit Rpt5. The proteasome is a multiprotein complex involved in the ATP-dependent degradation of ubiquitinated proteins to maintain cellular protein homeostasis and to control the abundance of many regulatory molecules.

[Classification]
  Human diseases in ICD-11 classification > 20 Developmental anomalies > Multiple developmental anomalies or syndromes > LD2H  Syndromic genetic deafness

[Cross-references]
  ICD-11: LD2H.Y
  OMIM: 619354

[References]
  Kroll-Hermi A et al. Proteasome subunit PSMC3 variants cause neurosensory syndrome combining deafness and cataract due to proteotoxic stress. EMBO Mol Med 12:e11861 (2020) doi:10.15252/emmm.201911861
